Undecaprenyl-diphospho N-acetylglucosamine-N-acetylmannosaminuronate-N-acetamido-4,6-dideoxy-D-galactose (cpd15582) in ModelSEED biochemistry

formula C79H126N3O22P2, charge -3, mass 1530.0; SMILES CC(=O)N[C@@H]1[C@H](O[C@H]2[C@H](O)[C@@H](NC(C)=O)[C@@H](OP(=O)([O-])OP(=O)([O-])OC/C=C(/C)CC/C=C(/C)CC/C=C(/C)CC/C=C(/C)CC/C=C(/C)CC/C=C(/C)CC/C=C(/C)CC/C=C(/C)CC/C=C(\C)CC/C=C(\C)CCC=C(C)C)O[C@@H]2CO)O[C@H](C(=O)[O-])[C@@H](O[C@H]2O[C@H](C)[C@H](NC(C)=O)[C@H](O)[C@H]2O)[C@@H]1O; InChIKey PSONHUYFSWYIME-QSIPGKSISA-K

Synonyms: (enterobacterial common antigen monomer)-undecaprenyl diphosphate; (enterobacterial common antigen)-undecaprenyl diphosphate; 4-acetamido-4,6-dideoxy-alpha-D-galactopyranosyl-(1->4)-2-acetamido-2-deoxy-beta-D-mannopyranuronosyl-(1->4)-2-acetamido-2-deoxy-1-O-{[({[(2Z,6Z,10Z,14Z,18Z,22Z,26Z,30Z,34E,38E)-3,7,11,15,19,23,27,31,35,39,43-undecamethyltetratetraconta-2,6,10,14,18,22,26,30,34,38,42-undecaen-1-yl]oxy}phosphinato)oxy]phosphinato}-alpha-D-glucopyranose; C55-PP-GlcNAc-ManNAcA-Fuc4NAc; ECA-lipid III; Fuc4NAc--ManNAcA-GlcNAc-pyrophosphorylundecaprenol; Fuc4NAc-ManNAcA-GlcNAc-C55-PP; Fuc4NAc-ManNAcA-GlcNAc-PP-lipid

MetaCyc C55-PP-GLCNAC-MANNACA-FUC4NAC; ChEBI 61496; BiGG unagamuf

Formed in:
- dTDP-4-acetamido-4,6-dideoxy-D-galactose + Undecaprenyl-diphospho-N-acetylglucosamine-N-acetylmannosaminuronate <=> H+ + dTDP + Undecaprenyl-diphospho N-acetylglucosamine-N-acetylmannosaminuronate-N-acetamido-4,6-dideoxy-D-galactose (rxn08023, EC 2.4.1.-, 2.4.1.325)
- Undecaprenyl-diphospho N-acetylglucosamine-N-acetylmannosaminuronate-N-acetamido-4,6-dideoxy-D-galactose [inside] <=> Undecaprenyl-diphospho N-acetylglucosamine-N-acetylmannosaminuronate-N-acetamido-4,6-dideoxy-D-galactose [outside] (rxn08411)
- dTDP-4-acetamido-4,6-dideoxy-D-galactose + N-Acetyl-beta-D-mannosaminuronosyl-(1->4)-N-acetyl-alpha-D-glucosaminyl-diphospho-ditrans,octacis-undecaprenol <=> H+ + dTDP + Undecaprenyl-diphospho N-acetylglucosamine-N-acetylmannosaminuronate-N-acetamido-4,6-dideoxy-D-galactose (rxn49842)
- Bactoprenyl diphosphate => Undecaprenyl-diphospho N-acetylglucosamine-N-acetylmannosaminuronate-N-acetamido-4,6-dideoxy-D-galactose (rxn57689)
- H+ [outside] + Undecaprenyl-diphospho N-acetylglucosamine-N-acetylmannosaminuronate-N-acetamido-4,6-dideoxy-D-galactose [inside] <=> H+ [inside] + Undecaprenyl-diphospho N-acetylglucosamine-N-acetylmannosaminuronate-N-acetamido-4,6-dideoxy-D-galactose [outside] (rxn58647)
Consumed in:
- 2 Undecaprenyl-diphospho N-acetylglucosamine-N-acetylmannosaminuronate-N-acetamido-4,6-dideoxy-D-galactose <=> H+ + Bactoprenyl diphosphate + (enterobacterial common antigen)x2 undecaprenyl-diphosphate (rxn08408)
- (enterobacterial common antigen)x2 undecaprenyl-diphosphate + Undecaprenyl-diphospho N-acetylglucosamine-N-acetylmannosaminuronate-N-acetamido-4,6-dideoxy-D-galactose <=> H+ + Bactoprenyl diphosphate + (enterobacterial common antigen)x3 undecaprenyl-diphosphate (rxn08409)
- (enterobacterial common antigen)x3 undecaprenyl-diphosphate + Undecaprenyl-diphospho N-acetylglucosamine-N-acetylmannosaminuronate-N-acetamido-4,6-dideoxy-D-galactose <=> H+ + Bactoprenyl diphosphate + (enterobacterial common antigen)x4 undecaprenyl-diphosphate (rxn08410)
- Undecaprenyl-diphospho N-acetylglucosamine-N-acetylmannosaminuronate-N-acetamido-4,6-dideoxy-D-galactose <=> H+ + Bactoprenyl diphosphate + Enterobacterial common antigen polysaccharide (Ecoli) (rxn10078)
- TPP + Undecaprenyl-diphospho N-acetylglucosamine-N-acetylmannosaminuronate-N-acetamido-4,6-dideoxy-D-galactose => dTDP-4-acetamido-4,6-dideoxy-D-galactose + Undecaprenyl-diphospho-N-acetylglucosamine-N-acetylmannosaminuronate (rxn30671)
- 2 Undecaprenyl-diphospho N-acetylglucosamine-N-acetylmannosaminuronate-N-acetamido-4,6-dideoxy-D-galactose <=> H+ + Bactoprenyl diphosphate + enterobacterial common antigen (rxn59112)